YFL040W (SGD:S000001854)
Organism: Saccharomyces cerevisiae S288C
Type: Gene Ontology causal activity model

Annotated activities:
- YFL040W acts in transmembrane transport [sequence similarity: PMID 17587872]
- YFL040W has transmembrane transporter activity [sequence similarity: PMID 17587872]
Other statements:
- YFL040W (located in fungal-type vacuole) [high throughput direct assay: PMID 26928762]
- YFL040W (located in membrane) [sequence similarity: PMID 17587872]
- YFL040W (located in prospore membrane) [high throughput direct assay: PMID 24390141]